Relations of Homo sapiens ZNF502 in Comparative Toxicogenomics Database, through Pathway Commons

ZNF502 is affected by 2-palmitoylglycerol [PMID 37199045]; 4,4'-sulfonyldiphenol [PMID 31601247]; benzo[a]pyrene [PMID 27901495]; caffeine [PMID 35688186]; clothianidin [PMID 31626844]; folic acid [PMID 21867686]; paracetamol [PMID 26690555]; potassium chromate [PMID 22714537]; quercitrin [PMID 25193878].